3-methylbenzaldehyde + NAD(+) + H2O = 3-methylbenzoate + NADH + 2 H(+)
Rhea reaction RHEA:80375

Left side:
- 3-methylbenzaldehyde [m-tolualdehyde]: CHEBI:28476; formula C8H8O, charge 0; SMILES Cc1cccc(C=O)c1
- NAD(+) [NAD(1−)]: CHEBI:57540; formula C21H26N7O14P2, charge -1; SMILES NC(=O)c1ccc[n+]([C@@H]2O[C@H](COP(=O)([O-])OP(=O)([O-])OC[C@H]3O[C@@H](n4cnc5c(N)ncnc54)[C@H](O)[C@@H]3O)[C@@H](O)[C@H]2O)c1
- H2O [water]: CHEBI:15377; formula H2O, charge 0; SMILES O
Right side:
- 3-methylbenzoate [m-toluate]: CHEBI:28795; formula C8H7O2, charge -1; SMILES Cc1cccc(C(=O)[O-])c1
- NADH [NADH(2−)]: CHEBI:57945; formula C21H27N7O14P2, charge -2; SMILES NC(=O)C1=CN([C@@H]2O[C@H](COP(=O)([O-])OP(=O)([O-])OC[C@H]3O[C@@H](n4cnc5c(N)ncnc54)[C@H](O)[C@@H]3O)[C@@H](O)[C@H]2O)C=CC1
- 2 x H(+) [hydron]: CHEBI:15378; formula H, charge 1; SMILES [H+]
Reaction SMILES (left to right): CC1=CC=CC(C=O)=C1.NC(=O)C1=CC=C[N+]([C@@H]2O[C@H](COP(=O)([O-])OP(=O)([O-])OC[C@H]3O[C@@H](N4C=NC5=C4N=CN=C5N)[C@H](O)[C@@H]3O)[C@@H](O)[C@H]2O)=C1.[H]O[H]>>CC1=CC=CC(C(=O)[O-])=C1.NC(=O)C1=CN([C@@H]2O[C@H](COP(=O)([O-])OP(=O)([O-])OC[C@H]3O[C@@H](N4C=NC5=C4N=CN=C5N)[C@H](O)[C@@H]3O)[C@@H](O)[C@H]2O)C=CC1.[H+].[H+]
Status: approved, chemically balanced.
Gene Ontology function: GO:0019108 aryl-aldehyde dehydrogenase (NAD+) activity
Cross-references: MetaCyc RXN-8583
Specific form of: an aromatic aldehyde + NAD(+) + H2O = an aromatic carboxylate + NADH + 2 H(+) (RHEA:11804)

Literature: PMID:9555884
